Drug: Encainide (INN)
KEGG drug D07894

Properties:
- Formula: C22H28N2O2
- Exact mass: 352.2151
- Mol weight: 352.4699

Efficacy:
- Antiarrhythmic, Sodium channel blocker

Targets:
- SCN1A
- SCN2A
- SCN3A
- SCN4A
- SCN5A
- SCN8A
- SCN9A
- SCN10A
- SCN11A

Pathways of the targets:
- Adrenergic signaling in cardiomyocytes (hsa04261)
- Dopaminergic synapse (hsa04728)

Metabolism:
- Enzyme: CYP2D6

Interactions:
- DDI search

Class:
- Cardiovascular agent
- DG01653  Antiarrhythmics
- DG01652  Class I antiarrhythmic agent
- DG01650  Class Ic antiarrhythmic agent
- Metabolizing enzyme substrate
- DG01644  CYP2D6 substrate

Classification:
- Anatomical Therapeutic Chemical (ATC) classification > C CARDIOVASCULAR SYSTEM > C01 CARDIAC THERAPY > C01B ANTIARRHYTHMICS, CLASS I AND III > C01BC Antiarrhythmics, class Ic > C01BC08 Encainide
- Drug groups > Cardiovascular agent > DG01653  Antiarrhythmics > DG01652  Class I antiarrhythmic agent > DG01650  Class Ic antiarrhythmic agent > DG00203  Encainide
- Drug groups > Metabolizing enzyme substrate > DG01644  CYP2D6 substrate > DG00203  Encainide
- Target-based classification of drugs > Ion channels > Voltage-gated ion channels > Sodium channels > SCN1A
- Target-based classification of drugs > Ion channels > Voltage-gated ion channels > Sodium channels > SCN2A
- Target-based classification of drugs > Ion channels > Voltage-gated ion channels > Sodium channels > SCN3A
- Target-based classification of drugs > Ion channels > Voltage-gated ion channels > Sodium channels > SCN4A
- Target-based classification of drugs > Ion channels > Voltage-gated ion channels > Sodium channels > SCN5A
- Target-based classification of drugs > Ion channels > Voltage-gated ion channels > Sodium channels > SCN8A
- Target-based classification of drugs > Ion channels > Voltage-gated ion channels > Sodium channels > SCN9A
- Target-based classification of drugs > Ion channels > Voltage-gated ion channels > Sodium channels > SCN10A
- Target-based classification of drugs > Ion channels > Voltage-gated ion channels > Sodium channels > SCN11A
- Drug metabolizing enzymes and transporters [br08309.html] > Drug metabolizing enzymes

Comment:
- Same as: C06978
- ATC code: C01BC08
- Chemical structure group: DG00203

Cross-references:
- CAS: 37612-13-8
- PubChem: 96024590
- ChEBI: 4788
- LigandBox: D07894
- NIKKAJI: J1.621.570H
